Text mining of the figure suggests these Homo sapiens genes: MAPK1, KEAP1, HMOX1, MAPK3, MAF

Caption: A proposed pathway for morin-induced HO-1 via up-regulation of ERK, and Nrf2, explaining the cytoprotective effect against oxidative stress.
Paper: Morin Induces Heme Oxygenase-1 via ERK-Nrf2 Signaling Pathway. Ji Young Park, et al. J Cancer Prev. 2013 Sep;18(3):249-256. PMC4189466, F5
Pathway figure: A proposed pathway for morin-induced HO-1 via up-regulation of ERK, and Nrf2, explaining the cytoprotective effect against oxidative stress
